Pathway figure: Apicoplast isoprenoid precursor synthesis and the molecular basis of fosmidomycin resistance in Toxoplasma gondii
Paper: Apicoplast isoprenoid precursor synthesis and the molecular basis of fosmidomycin resistance in Toxoplasma gondii. Sethu C. Nair, et al. J Exp Med. 2011 Jul 4;208(7):1547-1559. PMC3135366, F1

Caption: T. gondii is resistant to fosmidomycin. (A) Schematic representation of apicoplast fatty acid and isoprene biosynthesis pathways (highlighted in white). Both pathways depend on substrates imported from the cytoplasm by the APT. Note the structural similarity between DOXP and fosmidomycin. Selected enzymes are italicized: PDH, pyruvate dehydrogenase; DOXPS, DOXP synthase; ACP acyl carrier protein. DOXP pathway intermediates: MEP, methylerythritol-phosphate; CDP-ME, cytosine dinucleotide phosphate methylerythritol; MEcPP, methylerythritol cyclopyrophosphate; HMBPP, hydroxymethy-but-enyl pyrophosphate. Apicoplast is shown bounded by a single membrane for simplicity. (B) Growth of T. gondii in the presence or absence of fosmidomycin (Fos). Fluorescence data are shown as percent of the highest value of the untreated control. Data points reflect the mean of duplicate wells and error bars show standard deviation. Where no bar is shown it was smaller than the symbol. All of the subsequent fluorescence assays are shown in this way.
